# Phosphatidylinositol monophosphate

SwissLipids class SLM:000477286.
Abbreviation: PIP
Parent class: Glycerophosphoinositolmonophosphates
Formula: C11H15O16P2R2
ChEBI: CHEBI:83189
Subclasses: 1,2-diacyl-sn-glycero-3-phospho-1D-myo-inositol-3-phosphate; 1,2-diacyl-sn-glycero-3-phospho-1D-myo-inositol-4-phosphate; 1,2-diacyl-sn-glycero-3-phospho-1D-myo-inositol-5-phosphate
Lipid structures in the class: 6556